MNXR173507: (1S,2R)-naphthalene 1,2-oxide hydrolase

Reaction: (1R,2S)-1,2-dihydronaphthalene-1,2-diol = (1S,2R)-naphthalene 1,2-oxide + H2O
Mass and charge balanced.
Compounds:
- (1R,2S)-1,2-dihydronaphthalene-1,2-diol (MNXM1690; chebi:44343), C10H10O2, charge 0, SMILES O[C@@H]1C2=C(C=CC=C2)C=C[C@@H]1O
- (1S,2R)-naphthalene 1,2-oxide (MNXM2885; chebi:34001), C10H8O, charge 0, SMILES C1=CC=C2C(=C1)C=C[C@H]1O[C@@H]21
- H2O (WATER; mnx:WATER), H2O, charge 0, SMILES [H]O[H]
EC numbers: 3.3.2.9 (microsomal epoxide hydrolase)

The same reaction in each source database:
- ModelSEED rxn15645 ((1S,2R)-naphthalene 1,2-oxide hydrolase; R07014): H2O + (1S,2R)-Naphthalene epoxide = cis-1,2-Dihydronaphthalene-1,2-diol
